Enzyme: 4-hydroxy-3-polyprenylbenzoate 5-hydroxylase
EC 1.14.15.45
Class: Oxidoreductases > Acting on paired donors, with incorporation or reduction of molecular oxygen > With reduced iron-sulfur protein as one donor, and incorporation of one atom of oxygen into the other donor
Systematic name: 4-hydroxy-3-all-trans-polyprenylbenzoate,ferredoxin:oxygen oxidoreductase (5-hydroxylating)
Also called: COQ6 (ambiguous)

[Reaction]
* 4-hydroxy-3-all-trans-polyprenylbenzoate + 2 reduced [2Fe-2S]-[ferredoxin] + O2 + 2 H+ = 3,4-dihydroxy-5-all-trans-polyprenylbenzoate + 2 oxidized [2Fe-2S]-[ferredoxin] + H2O

[Reactions in KEGG]
* 4-Hydroxy-3-polyprenylbenzoate + 2 Reduced [2Fe-2S] ferredoxin + Oxygen + 2 H+ <=> 3,4-Dihydroxy-5-polyprenylbenzoate + 2 Oxidized [2Fe-2S] ferredoxin + H2O (R08770)

[Substrates]
* 4-hydroxy-3-all-trans-polyprenylbenzoate; reduced [2Fe-2S]-[ferredoxin]; O2; H+

[Products]
* 3,4-dihydroxy-5-all-trans-polyprenylbenzoate; oxidized [2Fe-2S]-[ferredoxin]; H2O

[Pathways]
* Ubiquinone and other terpenoid-quinone biosynthesis (map00130)
* Metabolic pathways (map01100)
* Biosynthesis of secondary metabolites (map01110)

[Comment]
* The enzyme, found in eukaryotes, is involved in the biosynthesis of ubiquinone. The vertebrate enzyme catalyses two hydroxylations in the pathway at the positions meta to the prenyl side chain (the other hydroxylation is classified as EC 1.14.15.46, 2-methoxy-6-polyprenylphenol 4-hydroxylase). The number of isoprenoid subunits in the side chain varies in different species. The enzyme does not have any specificity concerning the length of the polyprenyl tail, and accepts tails of various lengths with similar efficiency.

[Orthologs]
* 4-hydroxy-3-polyprenylbenzoate 5-hydroxylase / 2-methoxy-6-polyprenylphenol 4-hydroxylase (COQ6, K06126): human COQ6; budding yeast COQ6; Arabidopsis AT3G24200

[History]
* EC 1.14.15.45 created 2024

[References]
* Nicoll CR et al. In vitro construction of the COQ metabolon unveils the molecular determinants of coenzyme Q biosynthesis. Nat Catal 7:148-160 (2024) PMID:38425362
